Regulon: His_leader regulon
Species: Vibrio salmonicida LFI1238
Database: RegPrecise 3
Biological process: Histidine biosynthesis
Regulator family: RF00514
Regulog: His_leader - Vibrionales
Regulator type: RNA regulatory element
Size: 8 genes in 1 operons
Method: comparative genomics reconstruction; positions are relative to the first gene's start codon

Regulated operons:
Operon hisG-hisD-hisC-hisB-hisH-hisA-hisF-hisI
  Element: CATCACCATCACCAT... at -198 (score 77.9)
  hisG (VSAL_I1133): ATP phosphoribosyltransferase (EC 2.4.2.17)
  hisD (VSAL_I1134): Histidinol dehydrogenase (EC 1.1.1.23)
  hisC (VSAL_I1135): Histidinol-phosphate aminotransferase (EC 2.6.1.9)
  hisB (VSAL_I1136): Histidinol-phosphatase (EC 3.1.3.15) / Imidazoleglycerol-phosphate dehydratase (EC 4.2.1.19)
  hisH (VSAL_I1137): Imidazole glycerol phosphate synthase amidotransferase subunit (EC 2.4.2.-)
  hisA (VSAL_I1138): Phosphoribosylformimino-5-aminoimidazole carboxamide ribotide isomerase (EC 5.3.1.16)
  hisF (VSAL_I1139): Imidazole glycerol phosphate synthase cyclase subunit (EC 4.1.3.-)
  hisI (VSAL_I1140): Phosphoribosyl-AMP cyclohydrolase (EC 3.5.4.19) / Phosphoribosyl-ATP pyrophosphatase (EC 3.6.1.31)
